# ubiquinol-cytochrome c reductase subunit 7
KEGG ortholog K00417
Symbol: QCR7, UQCRB

[Pathways]
Oxidative phosphorylation (map00190)
Metabolic pathways (map01100)
Cardiac muscle contraction (map04260)
Thermogenesis (map04714)
Non-alcoholic fatty liver disease (map04932)
Alzheimer disease (map05010)
Parkinson disease (map05012)
Amyotrophic lateral sclerosis (map05014)
Huntington disease (map05016)
Prion disease (map05020)
Pathways of neurodegeneration - multiple diseases (map05022)
Chemical carcinogenesis - reactive oxygen species (map05208)
Diabetic cardiomyopathy (map05415)

[Modules]
Cytochrome bc1 complex (M00152)

[Diseases]
Mitochondrial complex III deficiency (H02086)

[Genes in model organisms]
Homo sapiens (human): UQCRB
Mus musculus (house mouse): Uqcrb
Drosophila melanogaster (fruit fly): UQCR-14L, UQCR-14
Caenorhabditis elegans (nematode): T02H6.11
Saccharomyces cerevisiae (budding yeast): QCR7
Arabidopsis thaliana (thale cress): AT4G32470, AT5G25450
Rattus norvegicus (rat): Uqcrbl2, Uqcrb, Uqcrbl1
Danio rerio (zebrafish): uqcrb
Schizosaccharomyces pombe (fission yeast): qcr7
Oryza sativa japonica (Japanese rice): 107275250, 4334506, 4345059

[Cross-references]
GO: 0008121

[References]
Suzuki H et al. Cloning and sequencing of a cDNA for human mitochondrial ubiquinone-binding protein of complex III. Biochem Biophys Res Commun 156:987-94 (1988) PMID:3056408
